Schematic illustration of the molecular pathway of AhR and its effects on FSHR and survival
Correlation of the Aryl Hydrocarbon Receptor with FSHR in Ovarian Cancer Patients. Eileen Deuster, et al. Int J Mol Sci. 2019 Jun;20(12):2862. PMC6628023, F5

Schematic illustration of the molecular pathway of AhR and its effects on FSHR and survival. Upon binding to a ligand in the cytoplasm, the AhR–ligand compound translocates into the nucleus and heterodimerizes with the AhR nuclear translocator (ARNT). The complex binds to the dioxin response elements (DRE). AhR activates FSHR transcription by binding to the promoter of this gene (not shown in the figure). In our study, depicted in the yellow box, we found that ovarian cancer patients with low FSHR levels had a better outcome than patients with a high number of FSH receptors. In the green box, we wanted to illustrate our hypothesis further. Ovarian cancer patients with high levels of FSHR could benefit from a gonadotropin-releasing hormone (GnRH) modulation therapy as it would lead to reduced FSH levels and thereby potentially reduce the responsiveness of FSHR.

Candidate Homo sapiens genes, from OCR of the figure and alias matching: AHR, FSHR, ARNT
